Organism: Homo sapiens
General function: Involved in protein binding
Specific function: Inhibits dissociation of IRAK1 and IRAK4 from the Toll- like receptor signaling complex by either inhibiting the phosphorylation of IRAK1 and IRAK4 or stabilizing the receptor complex
Domains: Pkinase (PF00069), Death (PF00531)

Associated metabolites
Magnesium; Adenosine triphosphate; ADP

Gene Ontology
Function: binding; protein kinase activity; transferase activity, transferring phosphorus-containing groups; purine nucleoside binding; nucleoside binding; adenyl nucleotide binding; adenyl ribonucleotide binding; atp binding; kinase activity; protein binding; transferase activity; catalytic activity
Process: biological regulation; regulation of biological process; metabolic process; protein amino acid phosphorylation; cellular metabolic process; regulation of cellular process; phosphorylation; phosphate metabolic process; phosphorus metabolic process; signal transduction

References
PMID 15489334, PMID 19369195, PMID 17344846, PMID 10383454, PMID 17503328

Protein: Interleukin-1 receptor-associated kinase 3 (gene IRAK3, UniProt Q9Y616, HMDBP08734, locus 12q14.3); also called IL-1 receptor-associated kinase M, IRAK-3, IRAK-M